Pathway: glycolysis
Organism: Streptococcus suis (strain 05ZYH33)

Class: Carbohydrate degradation

Sub-pathway: D-glyceraldehyde 3-phosphate and glycerone phosphate from D-glucose
Step 3 of 4: ATP-dependent 6-phosphofructokinase, gene pfkA (SSU05_0543), UniProt A4VTS0, EC 2.7.1.11
  beta-D-fructose 6-phosphate + ATP = beta-D-fructose 1,6-bisphosphate + ADP + H(+) [RHEA:16109]
  Cofactors: Mg(2+)
  Regulation: Allosterically activated by ADP and other diphosphonucleosides, and allosterically inhibited by phosphoenolpyruvate.
  Location: Cytoplasm
  Function: Catalyzes the phosphorylation of D-fructose 6-phosphate to fructose 1,6-bisphosphate by ATP, the first committing step of glycolysis.
  Evidence for the pathway: by sequence model

Sub-pathway: D-glyceraldehyde 3-phosphate from glycerone phosphate
Step 1 of 1: Triosephosphate isomerase, gene tpiA (SSU05_0531), UniProt A4VTQ8, EC 5.3.1.1
  D-glyceraldehyde 3-phosphate = dihydroxyacetone phosphate [RHEA:18585]
  Location: Cytoplasm
  Evidence for the pathway: by sequence model

Sub-pathway: pyruvate from D-glyceraldehyde 3-phosphate
Step 2 of 5: Phosphoglycerate kinase, gene pgk (SSU05_0157), UniProt A4VSN8, EC 2.7.2.3
  (2R)-3-phosphoglycerate + ATP = (2R)-3-phospho-glyceroyl phosphate + ADP [RHEA:14801]
  Location: Cytoplasm
  Evidence for the pathway: by sequence model
